Pathway: 7,8-dihydroneopterin triphosphate biosynthesis
Organism: Geobacter sp. (strain M21)

Class: Cofactor biosynthesis

Sub-pathway: 7,8-dihydroneopterin triphosphate from GTP
Step 1 of 1: GTP cyclohydrolase FolE2, gene folE2 (GM21_3787), UniProt C6E7E6, EC 3.5.4.16
  GTP + H2O = 7,8-dihydroneopterin 3'-triphosphate + formate + H(+) [RHEA:17473]
  Evidence for the pathway: by sequence model
